# CXCR4-GNAI-PI3K-BAD signaling pathway
KEGG network element N00430, Homo sapiens
Type: Reference

[Definition]
CXCL12 -> CXCR4 -> GNAI -> PI3K -> PIP3 -> AKT -| BAD

[Steps]
(1) CXCL12 activates CXCR4.
(2) CXCR4 activates GNAI (GNAI1, GNAI2, GNAI3).
(3) GNAI activates PI3K (PIK3CA, PIK3CB, PIK3CD).
(4) PI3K leads to PIP3 (Phosphatidylinositol-3, 4, 5-trisphosphate).
(5) PIP3 activates AKT (AKT1, AKT2, AKT3).
(6) AKT inhibits BAD.

[Metabolites]
Phosphatidylinositol-3,4,5-trisphosphate (C05981)

[Genes]
CXCL12; C-X-C motif chemokine ligand 12 (GeneID 6387)
CXCR4; C-X-C motif chemokine receptor 4 (GeneID 7852)
GNAI1; G protein subunit alpha i1 (GeneID 2770)
GNAI2; G protein subunit alpha i2 (GeneID 2771)
GNAI3; G protein subunit alpha i3 (GeneID 2773)
PIK3CA; phosphatidylinositol-4,5-bisphosphate 3-kinase catalytic subunit alpha (GeneID 5290)
PIK3CB; phosphatidylinositol-4,5-bisphosphate 3-kinase catalytic subunit beta (GeneID 5291)
PIK3CD; phosphatidylinositol-4,5-bisphosphate 3-kinase catalytic subunit delta (GeneID 5293)
AKT1; AKT serine/threonine kinase 1 (GeneID 207)
AKT2; AKT serine/threonine kinase 2 (GeneID 208)
AKT3; AKT serine/threonine kinase 3 (GeneID 10000)
BAD; BCL2 associated agonist of cell death (GeneID 572)

[Network maps]
Human immunodeficiency virus 1 (HIV-1) (nt06161)

[Pathways]
Chemokine signaling pathway (hsa04062)

[References]
Wu Y and Yoder A. Chemokine coreceptor signaling in HIV-1 infection and pathogenesis. PLoS Pathog 5:e1000520 (2009) doi:10.1371/journal.ppat.1000520
Teicher BA and Fricker SP. CXCL12 (SDF-1)/CXCR4 pathway in cancer. Clin Cancer Res 16:2927-31 (2010) doi:10.1158/1078-0432.CCR-09-2329
